Pathway: tRNA-queuosine biosynthesis
Organism: Desulfitobacterium hafniense (strain DSM 10664 / DCB-2)

Class: tRNA modification

Member: S-adenosylmethionine:tRNA ribosyltransferase-isomerase, gene queA (Dhaf_3623), UniProt B8FQV3, EC 2.4.99.17
  7-aminomethyl-7-carbaguanosine(34) in tRNA + S-adenosyl-L-methionine = epoxyqueuosine(34) in tRNA + adenine + L-methionine + 2 H(+) [RHEA:32155]
  Location: Cytoplasm
  Function: Transfers and isomerizes the ribose moiety from AdoMet to the 7-aminomethyl group of 7-deazaguanine (preQ1-tRNA) to give epoxyqueuosine (oQ-tRNA).
  Evidence for the pathway: by sequence model
Member: Queuine tRNA-ribosyltransferase, gene tgt (Dhaf_3622), UniProt B8FQV2, EC 2.4.2.29
  7-aminomethyl-7-carbaguanine + guanosine(34) in tRNA = 7-aminomethyl-7-carbaguanosine(34) in tRNA + guanine [RHEA:24104]
  Cofactors: Zn(2+)
  Function: Catalyzes the base-exchange of a guanine (G) residue with the queuine precursor 7-aminomethyl-7-deazaguanine (PreQ1) at position 34 (anticodon wobble position) in tRNAs with GU(N) anticodons (tRNA-Asp, -Asn, -His and -Tyr). Catalysis occurs through a double-displacement mechanism. The nucleophile active site attacks the C1' of nucleotide 34 to detach the guanine base from the RNA, forming a covalent enzyme-RNA intermediate. The proton acceptor active site deprotonates the incoming PreQ1, allowing a nucleophilic attack on the C1' of the ribose to form the product. After dissociation, two additional enzymatic reactions on the tRNA convert PreQ1 to queuine (Q), resulting in the hypermodified nucleoside queuosine (7-(((4,5-cis-dihydroxy-2-cyclopenten-1-yl)amino)methyl)-7-deazaguanosine).
  Evidence for the pathway: by sequence model
